Kinetic measurements of one enzymatic reaction
Aspergillus fumigatus: Acid--amino-acid ligases (peptide synthases) (EC 6.3.2), fmqA (Q4WLW5). Source: Anthranilate-activating modules from fungal nonribosomal peptide assembly lines (PMID 20225828).
  - forward direction; rate law Michaelis-Menten; recombinant; 25 °C; concentration(unknown compound) 5e-06 M, Vmax 8.5e-12 ± 3e-13 mol/s, kcat/Km(Benzoate) 233.3 M^-1 s^-1, Km(Benzoate) 7.4e-05 ± 9.3e-06 M, kcat 0.01667 ± 0.0006 s^-1, concentration(Benzoate) 0 to 0.001 M

Reaction: ATP + Benzoate <-> Diphosphate + Benzoyl-AMP (SABIO-RK)